Comparison of simulated and measured calcium sparks in intact skeletal muscle fibers of the frog (CellML model, repository ModelEngineering/ExplorerSB)

Publication: PMID 12198091

This CellML model runs in OpenCell and COR and the units are consistent. There are no simple figures of concentration against time in the publication to compare the CellML model simulation output against.
ABSTRACT: Calcium sparks in frog intact skeletal muscle fibers were modeled as stereotypical events that arise from a constant efflux of Ca(2+) from a point source for a fixed period of time (e.g., 2.5 pA of Ca(2+) current for 4.6 ms; 18 degrees C). The model calculates the local changes in the concentrations of free Ca(2+) and of Ca(2+) bound to the major intrinsic myoplasmic Ca(2+) buffers (troponin, ATP, parvalbumin, and the SR Ca(2+) pump) and to the Ca(2+) indicator (fluo-3). A distinctive feature of the model is the inclusion of a binding reaction between fluo-3 and myoplasmic proteins, a process that strongly affects fluo-3's Ca(2+)-reaction kinetics, its apparent diffusion constant, and hence the morphology of sparks. DeltaF/F (the change in fluo-3's fluorescence divided by its resting fluorescence) was estimated from the calculated changes in fluo-3 convolved with the microscope point-spread function. To facilitate comparisons with measured sparks, noise and other sources of variability were included in a random repetitive fashion to generate a large number of simulated sparks that could be analyzed in the same way as the measured sparks. In the initial simulations, the binding of Ca(2+) to the two regulatory sites on troponin was assumed to follow identical and independent binding reactions. These simulations failed to accurately predict the falling phase of the measured sparks. A second set of simulations, which incorporated the idea of positive cooperativity in the binding of Ca(2+) to troponin, produced reasonable agreement with the measurements. Under the assumption that the single channel Ca(2+) current of a ryanodine receptor (RYR) is 0.5-2 pA, the results suggest that 1-5 active RYRs generate an average Ca(2+) spark in a frog intact muscle fiber.
The original paper reference is cited below:
Comparison of simulated and measured calcium sparks in intact skeletal muscle fibers of the frog, S.M. Baylor, S. Hollingworth and W.K. Chandler, 2002, Journal of General Physiology, 120, 349-368. PubMed ID: 12198091

Component Ca
  values: Ca = 0.05 micromolar
  d(Ca)/dtime = k1_ * CaTrop - k1 * Ca * Trop
Component Trop
  values: Trop = 360 micromolar
  d(Trop)/dtime = k1_ * CaTrop - k1 * Ca * Trop
Component CaTrop
  values: CaTrop = 0.01 micromolar
  d(CaTrop)/dtime = k1 * Ca * Trop - k1_ * CaTrop
Component reaction_constants
  values: k1 = 1.017e+14 second order rate constant, k1_ = 132 first order rate constant